Text mining of the figure suggests these Homo sapiens genes: SMAD3, SMAD2, SMAD4, SMAD1, SMAD5, SMAD6, SMAD7, SMAD9, TGFB2, TGFB3, TGFB1, TGFBR2, TGFBR3, TGFBR1

Caption: Injury-induced epithelial and interstitial Notch1 activity contributes to myofibroblastic phenotype and fibrosis. Injury stimulates the activation of the Notch1 signalling pathway in TECs and fibroblasts. Activated Notch1 signalling starts with a TGF-β1/Smad2/3 signalling cascade, which induces the EMT and FMD response, promotes myofibroblastic phenotype and ECM deposition, and results in interstitial fibrosis. Pharmacologic or genetic blockade of Notch1 signalling decreases TGF-β1 expression and abolishes injury-mediated EMT/FMD, myofibroblastic phenotype and fibrosis
Paper: Epithelial and interstitial Notch1 activity contributes to the myofibroblastic phenotype and fibrosis. Weilong Hong, et al. Cell Commun Signal. 2019;17:145. PMC6849313, F8
Pathway figure: Injury-induced epithelial and interstitial Notch1 activity contributes to myofibroblastic phenotype and fibrosis
